Pathway figure: MiR-206 inhibits HGF-induced epithelial-mesenchymal transition and angiogenesis in non-small cell lung cancer via c-Met /PI3k/Akt/mTOR pathway
Paper: MiR-206 inhibits HGF-induced epithelial-mesenchymal transition and angiogenesis in non-small cell lung cancer via c-Met /PI3k/Akt/mTOR pathway. Qing-yong Chen, et al. Oncotarget. 2016 Apr 5;7(14):18247-18261. PMC4951285, F9

Caption: As depicted in the model, miR-206 targets c-Met and through PI3k/Akt/mTOR signaling cascade modulates: 1) Angiogenesis of HUVECs. 2) Epithelial-mesenchymal transition (EMT) of lung cancer cells, finally affecting lung cancer metastasis.
